MNXR160189: R05611

Reaction: diphosphate (MNXM11) + octaprenyl diphosphate (MNXM1372304) = 3 H(+) (MNXM1) + all-trans-heptaprenyl diphosphate (MNXM731634) + isopentenyl diphosphate (MNXM83)
Mass and charge balanced.

The same reaction in each source database:
- BiGG OPP (R05611): All-trans-Octaprenyl diphosphate + Diphosphate = Isopentenyl diphosphate + All-trans-Heptaprenyl diphosphate
